BRK1: pathway-derived functional interactions
Reactome functional interaction network. Organism: Homo sapiens.

BRK1 acts on [activation, same complex, shared input] ACTR2, ACTR3, ARPC1B, ARPC2, ARPC3, ARPC4, ARPC5.
BRK1 is acted on by [activation, catalysis] ABL1.
BRK1 is acted on by [activation, same complex, shared input] BAIAP2, RAC1.
BRK1 is acted on by [catalysis] MAPK1, MAPK3.
BRK1 is functionally linked, without direction, to [same complex, shared input] ACTB, ACTG1, ARPC1A, RAC3.
BRK1 is functionally linked, without direction, to [same complex] ABI1, ABI2, CYFIP1, CYFIP2, NCKAP1, NCKAP1L, WASF1, WASF2.